SEMA3D (Homo sapiens): relations recorded in Comparative Toxicogenomics Database
Pathway Commons computed the links between genes from records about chemicals. Many just mean that two genes share a chemical or a treatment in the cited papers.

SEMA3D has its state changed by AQP7 [PMID 11972053, 32406909]; AQP9 [PMID 11972053, 19341753, 32406909]; AS3MT [PMID 28537708, 32406909]; CTSL [PMID 23968587, 32406909]; GSTO1 [PMID 16930657, 32406909]; PNP [PMID 12928150, 19248796, 32406909]; SLCO1B1 [PMID 16479312, 32406909].
SEMA3D is affected by 17beta-estradiol [PMID 31614463]; N-methyl-4-phenylpyridinium [PMID 24810058]; Resveratrol [PMID 23557933]; S-(1,2-dichlorovinyl)-L-cysteine [PMID 33725128, 35811015]; aflatoxin B1 [PMID 22100608, 27153756]; amiodarone [PMID 19774075]; aristolochic acid A [PMID 33212167]; arsenite(3-) [PMID 23974009, 32406909]; benzo[a]pyrene [PMID 22316170]; bisphenol A [PMID 31601247]; folic acid [PMID 21867686]; geldanamycin [PMID 26705709]; ketoconazole [PMID 36621641]; lipopolysaccharide [PMID 35811015]; perfluorononanoic acid [PMID 32588087]; potassium chromate [PMID 22714537]; rotenone [PMID 28374803, 29955902]; sodium arsenite [PMID 34032870]; sunitinib [PMID 31533062]; testosterone [PMID 33359661]; triclosan [PMID 30510588]; valproic acid [PMID 24896083, 26272509].
SEMA3D is in a complex with G3BP1.